oxophenylarsine
organism not stated, Comparative Toxicogenomics Database, MeSH C029341

Oxophenylarsine results in decreased activity of protein:
- PRL (PMID 7648427)
- RHOA (PMID 17128987)

Oxophenylarsine results in increased activity of protein:
- NOS3 (PMID 9546377)

Interactions in context:
- oxophenylarsine inhibits the reaction [AGT protein results in increased secretion of Choline] (PMID 1903932)
- [oxophenylarsine co-treated with Calcimycin co-treated with Arachidonic Acid] results in increased activity of ALOX5 protein (PMID 11698504)
- oxophenylarsine inhibits the reaction [INS protein results in increased transport of Deoxyglucose] (PMID 2673889)
- oxophenylarsine affects the phosphorylation of and affects the localization of MAPT protein (PMID 10537042)
- Staurosporine affects the reaction [oxophenylarsine affects the phosphorylation of MAPT protein] (PMID 10537042)
- oxophenylarsine inhibits the reaction [Arsenic Trioxide results in increased sumoylation of and results in increased degradation of [PML protein mutant form binds to PML protein mutant form]] (PMID 20609355)
- Dimercaprol inhibits the reaction [oxophenylarsine results in decreased activity of PRL protein] (PMID 7648427)
